Pathway figure: Study workflow overview(I) H3K27ac-ChIP-seq was performed on two patient-derived xenograft (PDX) tumors and two non-cancerous tissues, analyzed via the LILY algorithm to identify super-enhancers (SE), enhancers (E), and promoters (P)
Paper: Epigenetic profiling reveals key super-enhancer networks driving oncogenesis in HPV-positive HNSCC. Fernando T. Zamuner, et al. iScience. 2025 Nov 21;28(11). PMC12664489, F1

Caption: Study workflow overview(I) H3K27ac-ChIP-seq was performed on two patient-derived xenograft (PDX) tumors and two non-cancerous tissues, analyzed via the LILY algorithm to identify super-enhancers (SE), enhancers (E), and promoters (P). These elements were categorized into domains specific to the tumor (T-SED), normal (N-SED), or common to both (C-SED).(II) TF enrichment in SED, ED, and PD was analyzed using the TF cistrome, complemented by TF expression analysis from primary and cell line mRNA.(III) RNA-seq of 47 tumors and 25 normal samples quantified mRNA and eRNA expressions, with differential analysis conducted using DESeq2.(IV) Functional analysis on two HPV+ HNSCC cell lines, UM-SCC-047 and UPCI-SCC-090. RNA-Seq post-treatment with DMSO or JQ1, followed by DESeq2 for differential expression.(V) Pathway analysis using Hallmark gene sets from MSigDB was based on differentially expressed genes from both primary samples and cell lines.ChIP-seq, chromatin immunoprecipitation sequencing; H3K27ac, histone H3 lysine 27 acetylation; T, tumor; N, normal; PD, promoter domains; ED, enhancer domains; SED, super-enhancer domains; T-SED, tumor-specific super-enhancer domains; N-SED, normal-specific super-enhancer domains; C-SED, common super-enhancer domains; eRNA, enhancer RNA; DESeq2, R package to analyze differential expression
